Candidate Homo sapiens genes, from OCR of the figure and alias matching: TNF, IL6, LTA, IL6R, SRC, STAT3, TRAF2, TRAF3, MTOR, BAD, CASP9, RXRA, MDM2, MT-CO2, RPS6, EGF

Caption: Representative cancer pathway and therapeutic modules of Saussurea involucrata. The arrow stands for the activation effect, the t-arrow stands for the inhibition effect, and the dotted line represents indirectly activation active or inhibition active.
Paper: Systems Pharmacology–Based Dissection of Anti-Cancer Mechanism of Traditional Chinese Herb Saussurea involucrata . Qian Zhang, et al. Front Pharmacol. 2021;12:678203. PMC8267469, F7
Pathway figure: Systems Pharmacology–Based Dissection of Anti-Cancer Mechanism of Traditional Chinese Herb Saussurea involucrata
